Compound: Sudan Red 7B
KEGG compound C19529
Also called: Oil Violet; C.I. Solvent Red 19; N-Ethyl-1-[2-[4-(2-phenyldiazenyl)phenyl]diazenyl]-2-naphthalenamine

Properties
- Formula: C24H21N5
- Exact mass: 379.1797
- Mol weight: 379.46

Cross-references
- CAS: 6368-72-5
- PubChem: 124490201
